Left side:
- (2E)-2-butenoate [crotonate]: CHEBI:35899; formula C4H5O2, charge -1; SMILES C/C=C/C(=O)[O-]
- ATP [ATP(4−)]: CHEBI:30616; formula C10H12N5O13P3, charge -4; SMILES Nc1ncnc2c1ncn2[C@@H]1O[C@H](COP(=O)([O-])OP(=O)([O-])OP(=O)([O-])[O-])[C@@H](O)[C@H]1O
- H(+) [hydron]: CHEBI:15378; formula H, charge 1; SMILES [H+]
Right side:
- (2E)-but-2-enoyl-AMP [(2E)-but-2-enoyl-AMP(1−)]: CHEBI:194098; formula C14H17N5O8P, charge -1; SMILES C/C=C/C(=O)OP(=O)([O-])OC[C@H]1O[C@@H](n2cnc3c(N)ncnc32)[C@H](O)[C@@H]1O
- diphosphate [diphosphate(3−)]: CHEBI:33019; formula HO7P2, charge -3; SMILES O=P([O-])([O-])OP(=O)([O-])O
Reaction SMILES (left to right): [H]/C(C)=C\C(=O)[O-].NC1=NC=NC2=C1N=CN2[C@@H]1O[C@H](COP(=O)([O-])OP(=O)([O-])OP(=O)([O-])[O-])[C@@H](O)[C@H]1O.[H+]>>C/C=C/C(=O)OP(=O)([O-])OC[C@H]1O[C@@H](N2C=NC3=C2N=CN=C3N)[C@H](O)[C@@H]1O.O=P([O-])([O-])OP(=O)([O-])O
Status: approved, chemically balanced.

Enzymes curated in Swiss-Prot (1 proteins, 1 organisms):
- Streptomyces coeruleorubidus: scoC, Fatty acid--[acyl-carrier-protein] ligase ScoC (P0DX14; physiological direction left-to-right; curator inference; PMID:28634299)

Literature: PMID:28634299

These participants make up RHEA:74903: (2E)-2-butenoate + ATP + H(+) = (2E)-but-2-enoyl-AMP + diphosphate
Cross-references: MetaCyc RXN-22667
Comment: RHEA:74903 part of RHEA:74899
Specific form of: a (2E)-enoyl fatty acid + ATP + H(+) = a (2E)-2-fatty-enoyl-AMP + diphosphate (RHEA:74915)
